Chlorpyrifos
Colossoma macropomum, Comparative Toxicogenomics Database, MeSH D004390

Chlorpyrifos results in decreased activity of protein:
- ACHE (PMID 20872688)
